Caption: During periods of homeostasis, the physiological range enables cells, tissues, and organisms to cope with minor changes in redox status. However, external or internal perturbations, that exceed the homeostatic range, trigger the transient activation of adaptive responses. Adaptive homeostasis is activated following exposure to sub‐lethal, non‐damaging amounts of a signalling event – such as exposure to nanomolar levels of hydrogen peroxide (H2O2). Although toxic amounts of a stressor can also induce adaptive responses, it is actually not the damage but rather the initial signalling that is important; this distinguishes adaptive homeostasis from hormesis (Davies, ). Initial exposure to low amounts of signalling agent or conditions triggers transcriptional activation, within minutes. One of the most notable pathways for adaptive homeostasis is the nuclear recruitment and binding of Nrf2 to antioxidant response elements (AREs), also called electrophile response elements (EPREs), located in the upstream activation sites of key stress protective genes. Following transcription, translational activation occurs over a period of hours, resulting in the upregulation of stress responsive enzymes, including the 20S Proteasome and the mitochondrial Lon protease. In turn, elevation in the levels of such protective enzymes better prepare cells, tissues, or organisms, to cope with future, potentially more harmful, stresses. Lastly, as the adaptive response is transient, adaptive homeostasis will gradually contract back to the basal homeostatic range.
Paper: The role of declining adaptive homeostasis in ageing. Laura C. D. Pomatto, et al. J Physiol. 2017 Dec 15;595(24):7275-7309. PMC5730851, F1
Pathway figure: The role of declining adaptive homeostasis in ageing
